Organosulfur degradation in Klebsiella oxytoca

Class: Organosulfur degradation

Member: Sulfoacetaldehyde reductase, gene isfD, UniProt D3U1D9, EC 1.1.1.313
  2-hydroxyethane-1-sulfonate + NADP(+) = sulfoacetaldehyde + NADPH + H(+) [RHEA:29591] PMID:15883781, PMID:20133363
